Canonical Wnt/Beta-catenin pathway
Multiple Roles of sFRP2 in Cardiac Development and Cardiovascular Disease. Yu Wu, et al. Int J Biol Sci. 2020;16(5):730-738. PMC7019133, F1

The canonical Wnt/β-catenin pathway. When the canonical Wnt/β-catenin pathway is “on”, the receptor complex consisting of frizzled and low-density lipoprotein receptor-related protein (LRP)5/6 bind WNT, which recruits the disheveled (DVL) protein to the plasma membrane. Subsequently, several components of the β-catenin destruction complex are recruited to the membrane, where they inhibit β-catenin ubiquitination and degradation, leading to stable accumulation of β-catenin in the cytoplasm. Lymphocyte enhancement factor/ T-cell factor (LEF/TCF) then binds to β-catenin to regulate the expression of target genes downstream of the Wnt pathway.

Candidate Homo sapiens genes, from OCR of the figure and alias matching: LRP6, LRP5, APC, CTNNB1
